MNXR99107: Fatty acyl ACP mitochondrial transport

Reaction: Octadecanoyl-ACP (n-C18:0ACP) [side 1] = Octadecanoyl-ACP (n-C18:0ACP) [side 2]
Mass and charge balanced. Transport between compartments.
Compounds:
- Octadecanoyl-ACP (n-C18:0ACP) (MNXM3075; biggM:ocdcaACP), C29H55N2O8PS*, charge -1, SMILES [*]OP(=O)([O-])OCC(C)(C)C(O)C(=O)NCCC(=O)NCCSC(=O)CCCCCCCCCCCCCCCCC

The same reaction in each source database:
- BiGG FA180ACPtm (Fatty acyl ACP mitochondrial transport): Octadecanoyl-ACP (n-C18:0ACP) [cytosol] = Octadecanoyl-ACP (n-C18:0ACP) [mitochondrion]
